EC 7.6.2.3: ABC-type glutathione-S-conjugate transporter (BRENDA) (part 1 of 2)
MetaCyc pathways: S-(6-hydroxy-4-methylhexan-4-yl)-L-cysteinylglycine biosynthesis; arsenic detoxification (plants); arsenic detoxification (yeast); glutathione-mediated detoxification I; glutathione-mediated detoxification II

Protein:
- Saccharomyces cerevisiae, Saccharomyces cerevisiae BY4742, Homo sapiens, Plasmodium falciparum, Rattus norvegicus, Mus musculus [Cordente 2015, Peklak-Scott 2005, Awasthi 1999, Raj 2009, Hong 2015, Ballatori 2005, Huang 2014]
- ABCB1 (P08183); Homo sapiens [Deeley 2006, Fallatah 2017]
- ABCC1 (P33527); Homo sapiens [Karwatsky 2003, Schmitt 2017, Renes 1999, Cool 2002, Van Luyn 1998, Manciu 2003, Cole 2014, Morrow 2006, Cole 2006]
- ABCC1 (P33527), ABCC2 (Q92887); Homo sapiens [Leslie 2004, Vaidya 2009]
- ABCC1 (Q6UR05); Canis lupus familiaris [Schmitt 2017]
- ABCC1 (Q8HXQ5); Homo sapiens [Zhang 2002]
- ABCC1 (Q9C8G9); Arabidopsis thaliana [Lu 1997]
- Abcc2 (Q63120); Rattus norvegicus [Ballatori 2003, Yokooji 2005]
- Abcc2 (Q63120), Abcc4 (Q6QMG6), Abcg2 (Q80W57), Q88563; Rattus norvegicus [Zamek-Gliszczynski 2006]
- ABCC2 (Q92887); Homo sapiens [Keppler 1997, Vaidya 2011]
- ABCC3 (O15438), ABCC1 (P33527), ABCC2 (Q92887), ABCG2 (Q9UNQ0); Homo sapiens [Hessel 2013]
- ABCC3 (O15438), ABCC4 (O15439), ABCC2 (Q92887), ABCG2 (Q9UNQ0); Homo sapiens [Zamek-Gliszczynski 2006]
- ABCC4 (O15439), ABCC5 (O15440), ABCC1 (P33527), ABCC2 (Q92887); Homo sapiens [Ballatori 2005]
- ABCC4 (O15439), ABCC5 (O15440), ABCC6 (O95255), ABCC1 (P33527), ABCC2 (Q92887); Homo sapiens [Homolya 2003]
- ABCC6 (O95255), ABCC1 (P33527), TCF4 (Q15439), TCF4 (Q15440), ABCC2 (Q92887); Homo sapiens [Ballatori 2009]
- Prl2c2 (P04095), Abcg2 (Q7TMS5), Abcc2 (Q8VI47); Mus musculus [Zamek-Gliszczynski 2006]
- Q8QG98; Leucoraja erinacea [Rebbeor 2000]
- RALBP1 (Q15311); Homo sapiens [Sharma 2001]
- YCF1 (P39109); Saccharomyces cerevisiae, Saccharomyces cerevisiae DTY165 [Li 1996]

Natural substrates and products:
- ATP + H2O + 2,4-dinitrophenyl-S-glutathione[side 1] -> ADP + phosphate + 2,4-dinitrophenyl-S-glutathione[side 2]; Rattus norvegicus [Yokooji 2005]
- ATP + H2O + Bi3+-glutathione[side 1] -> ADP + phosphate + Bi3+-glutathione[side 2]; Homo sapiens [Hong 2015]
- ATP + H2O + glutathione disulfide[side 1] -> ADP + phosphate + glutathione disulfide[side 2]; Rattus norvegicus, Homo sapiens [Ballatori 2003, Ballatori 2009]
- ATP + H2O + glutathione-S-conjugate[side 1] + leukotriene C4[side 1] -> ADP + phosphate + glutathione-S-conjugate[side 2] + leukotriene C4[side 2]; Homo sapiens [Cole 2006]
- ATP + H2O + glutathione-S-conjugate[side 1] -> ADP + phosphate + glutathione-S-conjugate[side 2]; Homo sapiens, Canis lupus familiaris, Rattus norvegicus, Mus musculus, Saccharomyces cerevisiae, Saccharomyces cerevisiae DTY165 [Sharma 2001, Karwatsky 2003, Peklak-Scott 2005, Schmitt 2017, Homolya 2003, Keppler 1997, Renes 1999, Awasthi 1999, Ballatori 2003, Zamek-Gliszczynski 2006, Li 1996, Ballatori 2009, Ballatori 2005, Cole 2006]
- ATP + H2O + leukotriene C4[side 1] -> ADP + phosphate + leukotriene C4[side 2]; Homo sapiens [Renes 1999, Cole 2014, Ballatori 2005]
- ATP + H2O + reduced glutathione[side 1] -> ADP + phosphate + reduced glutathione[side 2]; Rattus norvegicus [Ballatori 2003]
- ATP + H2O + S-(15-deoxy-DELTA12,14-prostaglandin J2)glutathione[side 1] -> ADP + phosphate + S-(15-deoxy-DELTA12,14-prostaglandin J2)glutathione[side 2]; Homo sapiens [Deeley 2006]
- ATP + H2O + S-(calcein-AM)glutathione[side 1] -> ADP + phosphate + S-(calcein-AM)glutathione[side 2]; Homo sapiens [Fallatah 2017]
- ATP + H2O + S-(hydroxynonenyl)glutathione[side 1] -> ADP + phosphate + S-(hydroxynonenyl)glutathione[side 2]; Homo sapiens [Deeley 2006]
- ATP + H2O + S-(leukotriene C4)glutathione[side 1] -> ADP + phosphate + S-(leukotriene C4)glutathione[side 2]; Homo sapiens [Deeley 2006]
- ATP + H2O + S-(prostaglandin A2)glutathione[side 1] -> ADP + phosphate + S-(prostaglandin A2)glutathione[side 2]; Homo sapiens [Deeley 2006]
- ATP + H2O + S-nitrosoglutathione[side 1] -> ADP + phosphate + S-nitrosoglutathione[side 2]; Homo sapiens [Ballatori 2009]
- ATP + H2O + sulforaphane-S-glutathione[side 1] -> ADP + phosphate + sulforaphane-S-glutathione[side 2]; Homo sapiens [Zhang 2002]

Substrates and products:
- enzyme-mediated S-(4-nitroquinoline-1-oxide)glutathione transport does not involve co-transport of glutathione; Homo sapiens [Peklak-Scott 2005]
- glutathione is a direct, low-affinity substrate for enzyme isoform MRP1 and is required for the co-transport of certain MRP1 substrates but is itself not translocated across the membrane; Homo sapiens [Ballatori 2005]
- glutathione-mediated conformational changes are required for the coupling between drug transport and ATP hydrolysis; Homo sapiens [Manciu 2003]
- isoform MRP2 transports glutathione conjugates of methotrexate, vinblastine, etoposide and cisplatine; Homo sapiens [Homolya 2003]
- isoform MRP4 can function as an efflux pump for several nucleoside analogues, including 9-(2-phosphonylmethoxyethyl)adenine, azidothymidine monophosphate, and 9-(2-phosphonylmethoxyethyl)guanine as well as cAMP, cGMP, methotrexate and 17beta-glucuronyosyl estradiol; Homo sapiens [Homolya 2003]
- isoform MRP5 confers drug resistance to 9-(2-phosphonylmethoxyethyl)adenine and thiopurines such as 6-mercaptopurine and thioguanine; Homo sapiens [Homolya 2003]
- isoform MRP6 can also mediate the transport of glutathione conjugates of leukotriene C4 and N-ethylmaleimide S-glutathione; Homo sapiens [Homolya 2003]
- no activity with adenylyl-imidodiphosphate; Leucoraja erinacea [Rebbeor 2000]
- the enzyme does not mediate transport of N-(4',4'-azo-n-pentyl)-21-deoxy-ajmalinium, vincristine and daunorubicin per se. N-(4',4'-azo-n-pentyl)-21-deoxy-ajmalinium is also not transported as S-glutathione conjugate; Homo sapiens [Renes 1999]
- the enzyme does not transport arsenate; Homo sapiens [Leslie 2004]
- the enzyme isoform MRP1 does not transport verapamil and bioflavonoids; Homo sapiens [Ballatori 2005]
- the rank order of the most important substrates of the human MRP1 is as follows: leukotriene C4 > leukotriene D4 > S-(2,4,-dinitrophenyl)glutathione > 17beta-glucuronyosyl estradiol > monoglucuronosyl bilirubin > 3alpha-sulfatolithocholyl taurine > glutathione disulfide; Homo sapiens [Homolya 2003]
- ATP + H2O + (+)-10R-(S-glutathionyl)-7S,8R,9R-trihydroxy-7,8,9,10-tetrahydrobenzo[a]pyrene[side 1] -> ADP + phosphate + (+)-10R-(S-glutathionyl)-7S,8R,9R-trihydroxy-7,8,9,10-tetrahydrobenzo[a]pyrene[side 2]; Homo sapiens [Hessel 2013]
- ATP + H2O + (-)-10S-(S-glutathionyl)-7R,8S,9S-trihydroxy-7,8,9,10-tetrahydrobenzo[a]pyrene[side 1] -> ADP + phosphate + (-)-10S-(S-glutathionyl)-7R,8S,9S-trihydroxy-7,8,9,10-tetrahydrobenzo[a]pyrene[side 2] (best substrate); Homo sapiens [Hessel 2013]
- ATP + H2O + (aryl-azido)-glutathione[side 1] -> ADP + phosphate + (aryl-azido)-glutathione[side 2]; Homo sapiens [Karwatsky 2003]
- ATP + H2O + (iodoaryl-azido)-glutathione[side 1] -> ADP + phosphate + (iodoaryl-azido)-glutathione[side 2]; Homo sapiens [Karwatsky 2003]
- ATP + H2O + 2,4-dinitrophenyl-S-glutathione[side 1] -> ADP + phosphate + 2,4-dinitrophenyl-S-glutathione[side 2]; Homo sapiens [Vaidya 2011, Vaidya 2009]
- ATP + H2O + 3'-(3-methoxymorpholino)doxorubicin[side 1] -> ADP + phosphate + 3'-(3-methoxymorpholino)doxorubicin[side 2] (about 106% activity); Homo sapiens [Manciu 2003]
- ATP + H2O + 4-(glutathione-S-yl)-quinoline-1-oxide[side 1] -> ADP + phosphate + 4-(glutathione-S-yl)-quinoline-1-oxide[side 2]; Homo sapiens [Peklak-Scott 2005, Deeley 2006, Cole 2006]
- ATP + H2O + 4-hydroxynonenal-glutathione[side 1] -> ADP + phosphate + 4-hydroxynonenal-glutathione[side 2]; Homo sapiens [Sharma 2001]
- ATP + H2O + 5-(glutathion-S-yl)-N-methyl-alpha-methyldopamine[side 1] -> ADP + phosphate + 5-(glutathion-S-yl)-N-methyl-alpha-methyldopamine[side 2]; Homo sapiens [Cole 2014]
- ATP + H2O + 5-chloro-methyl fluorescein diacetate[side 1] -> ADP + phosphate + 5-chloro-methyl fluorescein diacetate[side 2]; Homo sapiens [Van Luyn 1998]
- ATP + H2O + amodiaquine[side 1] -> ADP + phosphate + amodiaquine[side 2]; Plasmodium falciparum [Raj 2009]
- ATP + H2O + arsenic triglutathione[side 1] -> ADP + phosphate + arsenic triglutathione[side 2]; Homo sapiens [Cole 2006]
- ATP + H2O + arsenic triglutathione[side 1] -> ADP + phosphate + arsenic triglutathione[side 2] (the enzyme transports arsenite only in the presence of glutathione, but not L-gamma-glutamyl-L-alpha-aminobutyryl glycine or S-methyl glutathione); Homo sapiens [Leslie 2004]
- ATP + H2O + artemisinin[side 1] -> ADP + phosphate + artemisinin[side 2]; Plasmodium falciparum [Raj 2009]
- ATP + H2O + chloroquine[side 1] -> ADP + phosphate + chloroquine[side 2]; Plasmodium falciparum [Raj 2009]
- ATP + H2O + doxorubicin[side 1] -> ADP + phosphate + doxorubicin[side 2] (about 107% activity); Homo sapiens [Manciu 2003]
- ATP + H2O + doxorubicin[side 1] -> ADP + phosphate + doxorubicin[side 2] (best substrate); Homo sapiens [Sharma 2001]
- ATP + H2O + glutathione disulfide[side 1] -> ADP + phosphate + glutathione disulfide[side 2]; Homo sapiens, Arabidopsis thaliana [Keppler 1997, Lu 1997]
- ATP + H2O + glutathione-S-3-mercaptohexan-1-ol[side 1] -> ADP + phosphate + glutathione-S-3-mercaptohexan-1-ol[side 2]; Saccharomyces cerevisiae, Saccharomyces cerevisiae BY4742 [Cordente 2015]
- ATP + H2O + glutathione-S-4-mercapto-4-methylpentan-2-one[side 1] -> ADP + phosphate + glutathione-S-4-mercapto-4-methylpentan-2-one[side 2]; Saccharomyces cerevisiae, Saccharomyces cerevisiae BY4742 [Cordente 2015]
- ATP + H2O + glutathione[side 1] + vincristine[side 1] -> ADP + phosphate + glutathione[side 2] + vincristine[side 2]; Homo sapiens [Cole 2006]
- ATP + H2O + glutathione[side 1] -> ADP + phosphate + glutathione[side 2]; Plasmodium falciparum [Raj 2009]
- ATP + H2O + GSSG[side 1] -> ADP + phosphate + GSSG[side 2]; Homo sapiens [Cole 2006]
- ATP + H2O + leukotriene C4[side 1] -> ADP + phosphate + leukotriene C4[side 2]; Homo sapiens, Mus musculus [Karwatsky 2003, Zamek-Gliszczynski 2006]
- ATP + H2O + leukotriene C4[side 1] -> ADP + phosphate + leukotriene C4[side 2] (worst substrate); Homo sapiens [Sharma 2001]
- ATP + H2O + mefloquine[side 1] -> ADP + phosphate + mefloquine[side 2]; Plasmodium falciparum [Raj 2009]
- ATP + H2O + MK571[side 1] -> ADP + phosphate + MK571[side 2]; Homo sapiens [Karwatsky 2003]
- ATP + H2O + monochlorobimane[side 1] -> ADP + phosphate + monochlorobimane[side 2]; Homo sapiens [Van Luyn 1998]
- ATP + H2O + piperaquine[side 1] -> ADP + phosphate + piperaquine[side 2]; Plasmodium falciparum [Raj 2009]
- ATP + H2O + primaquine[side 1] -> ADP + phosphate + primaquine[side 2]; Plasmodium falciparum [Raj 2009]
- ATP + H2O + proguanil[side 1] -> ADP + phosphate + proguanil[side 2]; Plasmodium falciparum [Raj 2009]
- ATP + H2O + quinine[side 1] -> ADP + phosphate + quinine[side 2]; Plasmodium falciparum [Raj 2009]
- ATP + H2O + S-(1-chloro-2,4-dinitrobenzyl)-glutathione[side 1] -> ADP + phosphate + S-(1-chloro-2,4-dinitrobenzyl)-glutathione[side 2]; Homo sapiens [Van Luyn 1998]
- ATP + H2O + S-(15-deoxy-D12,14-prostaglandin J2)glutathione[side 1] -> ADP + phosphate + S-(15-deoxy-D12,14-prostaglandin J2)glutathione[side 2]; Homo sapiens [Cole 2006]
- ATP + H2O + S-(15-deoxy-DELTA12,14-prostaglandin J2)glutathione[side 1] -> ADP + phosphate + S-(15-deoxy-DELTA12,14-prostaglandin J2)glutathione[side 2]; Homo sapiens [Cole 2014]
- ATP + H2O + S-(17beta-estradiol)glutathione[side 1] -> ADP + phosphate + S-(17beta-estradiol)glutathione[side 2] (substrate for isoform MRP4); Homo sapiens [Ballatori 2005]
- ATP + H2O + S-(17beta-glucuronosyl estradiol)glutathione[side 1] -> ADP + phosphate + S-(17beta-glucuronosyl estradiol)glutathione[side 2]; Homo sapiens [Keppler 1997]
- ATP + H2O + S-(2,4-dinitrophenyl)glutathione[side 1] -> ADP + phosphate + S-(2,4-dinitrophenyl)glutathione[side 2]; Leucoraja erinacea, Rattus norvegicus, Mus musculus, Homo sapiens, Saccharomyces cerevisiae, Saccharomyces cerevisiae DTY165, Arabidopsis thaliana [Rebbeor 2000, Ballatori 2003, Zamek-Gliszczynski 2006, Deeley 2006, Li 1996, Lu 1997, Cole 2006]
- ATP + H2O + S-(2,4-dinitrophenyl)glutathione[side 1] -> ADP + phosphate + S-(2,4-dinitrophenyl)glutathione[side 2] (second best substrate); Homo sapiens [Sharma 2001]
- ATP + H2O + S-(4-(methylnitrosamino)-1-(3-pyridyl)1-1-butanol-glucuronidyl)glutathione[side 1] -> ADP + phosphate + S-(4-(methylnitrosamino)-1-(3-pyridyl)1-1-butanol-glucuronidyl)glutathione[side 2] (substrate for isoform MRP1); Homo sapiens [Ballatori 2005]
- ATP + H2O + S-(4-hydroxy-nonenal)glutathione[side 1] -> ADP + phosphate + S-(4-hydroxy-nonenal)glutathione[side 2]; Homo sapiens [Cole 2014]
- ATP + H2O + S-(4-hydroxynonenal)glutathione[side 1] -> ADP + phosphate + S-(4-hydroxynonenal)glutathione[side 2]; Homo sapiens [Cole 2006]
- ATP + H2O + S-(5-carboxyseminaphtharhodafluor-AM)glutathione[side 1] -> ADP + phosphate + S-(5-carboxyseminaphtharhodafluor-AM)glutathione[side 2]; Mus musculus [Huang 2014]
- ATP + H2O + S-(6-mercaptopurinyl)glutathione[side 1] -> ADP + phosphate + S-(6-mercaptopurinyl)glutathione[side 2] (substrate for isoforms MRP4 and MRP5); Homo sapiens [Ballatori 2005]
- ATP + H2O + S-(6-thioguaninyl)glutathione[side 1] -> ADP + phosphate + S-(6-thioguaninyl)glutathione[side 2] (substrate for isoforms MRP4 and MRP5); Homo sapiens [Ballatori 2005]
- ATP + H2O + S-(6alpha-glucuronosyl hyodeoxycholate)glutathione[side 1] -> ADP + phosphate + S-(6alpha-glucuronosyl hyodeoxycholate)glutathione[side 2]; Homo sapiens [Keppler 1997]
- ATP + H2O + S-(acetaminophen)glutathione[side 1] -> ADP + phosphate + S-(acetaminophen)glutathione[side 2]; Mus musculus, Homo sapiens [Zamek-Gliszczynski 2006, Cole 2006]
- ATP + H2O + S-(aflatoxin B1 epoxidyl)glutathione[side 1] -> ADP + phosphate + S-(aflatoxin B1 epoxidyl)glutathione[side 2]; Homo sapiens [Deeley 2006]
- ATP + H2O + S-(aflatoxin B1)glutathione[side 1] -> ADP + phosphate + S-(aflatoxin B1)glutathione[side 2]; Rattus norvegicus, Homo sapiens [Ballatori 2003, Cole 2006]
- ATP + H2O + S-(aflatoxin B1)glutathione[side 1] -> ADP + phosphate + S-(aflatoxin B1)glutathione[side 2] (substrate for isoform MRP1); Homo sapiens [Ballatori 2005]
- ATP + H2O + S-(arsenic)glutathione[side 1] -> ADP + phosphate + S-(arsenic)glutathione[side 2]; Homo sapiens [Deeley 2006]
- ATP + H2O + S-(arsenite)glutathione[side 1] -> ADP + phosphate + S-(arsenite)glutathione[side 2]; Mus musculus, Homo sapiens, Rattus norvegicus [Zamek-Gliszczynski 2006]
- ATP + H2O + S-(atrazinyl)glutathione[side 1] -> ADP + phosphate + S-(atrazinyl)glutathione[side 2]; Homo sapiens [Deeley 2006, Cole 2006]
- ATP + H2O + S-(azidophenacyl)glutathione[side 1] -> ADP + phosphate + S-(azidophenacyl)glutathione[side 2]; Saccharomyces cerevisiae, Saccharomyces cerevisiae DTY165 [Li 1996]
- ATP + H2O + S-(bilirubin glucuronide)glutathione[side 1] -> ADP + phosphate + S-(bilirubin glucuronide)glutathione[side 2]; Homo sapiens [Keppler 1997]
- ATP + H2O + S-(bimanyl)glutathione[side 1] -> ADP + phosphate + S-(bimanyl)glutathione[side 2]; Mus musculus, Homo sapiens [Zamek-Gliszczynski 2006, Deeley 2006, Cole 2006]
- ATP + H2O + S-(C4-glutathione)glutathione[side 1] -> ADP + phosphate + S-(C4-glutathione)glutathione[side 2]; Homo sapiens [Keppler 1997]
- ATP + H2O + S-(calcein acetoxymethyl ester)glutathione[side 1] -> ADP + phosphate + S-(calcein acetoxymethyl ester)glutathione[side 2]; Homo sapiens, Canis lupus familiaris [Schmitt 2017]
- ATP + H2O + S-(calcein-AM)glutathione[side 1] -> ADP + phosphate + S-(calcein-AM)glutathione[side 2]; Mus musculus [Huang 2014]
- ATP + H2O + S-(cAMP)glutathione[side 1] -> ADP + phosphate + S-(cAMP)glutathione[side 2] (substrate for isoform MRP4); Homo sapiens [Ballatori 2005]
- ATP + H2O + S-(chelerythrinyl)glutathione[side 1] -> ADP + phosphate + S-(chelerythrinyl)glutathione[side 2]; Homo sapiens [Cole 2006]
- ATP + H2O + S-(chlorambucil)glutathione[side 1] -> ADP + phosphate + S-(chlorambucil)glutathione[side 2]; Homo sapiens [Cole 2006]
- ATP + H2O + S-(chlorambucilyl)glutathione[side 1] -> ADP + phosphate + S-(chlorambucilyl)glutathione[side 2]; Homo sapiens [Deeley 2006]
- ATP + H2O + S-(cholyl)glutathione[side 1] -> ADP + phosphate + S-(cholyl)glutathione[side 2] (substrate for isoform MRP4); Homo sapiens [Ballatori 2005]
- ATP + H2O + S-(curcuminyl)glutathione[side 1] -> ADP + phosphate + S-(curcuminyl)glutathione[side 2]; Mus musculus, Homo sapiens [Zamek-Gliszczynski 2006]
- ATP + H2O + S-(cyanidin-3-glucosidyl)glutathione[side 1] -> ADP + phosphate + S-(cyanidin-3-glucosidyl)glutathione[side 2] (highest activity); Arabidopsis thaliana [Lu 1997]
- ATP + H2O + S-(cyclophosphamidyl)glutathione[side 1] -> ADP + phosphate + S-(cyclophosphamidyl)glutathione[side 2]; Homo sapiens [Deeley 2006, Cole 2006]
- ATP + H2O + S-(daunorubicin)glutathione[side 1] -> ADP + phosphate + S-(daunorubicin)glutathione[side 2]; Homo sapiens, Canis lupus familiaris [Schmitt 2017]
- ATP + H2O + S-(daunorubicinyl)glutathione[side 1] -> ADP + phosphate + S-(daunorubicinyl)glutathione[side 2]; Homo sapiens [Renes 1999, Cole 2006]
- ATP + H2O + S-(daunorubicinyl)glutathione[side 1] -> ADP + phosphate + S-(daunorubicinyl)glutathione[side 2] (substrate for isoform MRP1); Homo sapiens [Ballatori 2005]
- ATP + H2O + S-(deoxyprostaglandin J2)glutathione[side 1] -> ADP + phosphate + S-(deoxyprostaglandin J2)glutathione[side 2]; Mus musculus, Homo sapiens [Zamek-Gliszczynski 2006]
- ATP + H2O + S-(doxorubicinyl)glutathione[side 1] -> ADP + phosphate + S-(doxorubicinyl)glutathione[side 2]; Homo sapiens [Deeley 2006, Cole 2006]
- ATP + H2O + S-(doxorubicinyl)glutathione[side 1] -> ADP + phosphate + S-(doxorubicinyl)glutathione[side 2] (substrate for isoform MRP1); Homo sapiens [Ballatori 2005]
- ATP + H2O + S-(estrone 3-sulfate)glutathione[side 1] -> ADP + phosphate + S-(estrone 3-sulfate)glutathione[side 2] (substrate for isoform MRP1); Homo sapiens [Ballatori 2005]
- ATP + H2O + S-(estrone-3-sulfyl)glutathione[side 1] -> ADP + phosphate + S-(estrone-3-sulfyl)glutathione[side 2]; Homo sapiens [Deeley 2006]
- ATP + H2O + S-(ethacrynic acid)glutathione[side 1] -> ADP + phosphate + S-(ethacrynic acid)glutathione[side 2]; Mus musculus, Homo sapiens [Zamek-Gliszczynski 2006, Deeley 2006, Cole 2006]
- ATP + H2O + S-(etoposidyl)glutathione[side 1] -> ADP + phosphate + S-(etoposidyl)glutathione[side 2] (substrate for isoforms MRP1 and MRP2); Homo sapiens [Ballatori 2005]
- ATP + H2O + S-(glycocholyl)glutathione[side 1] -> ADP + phosphate + S-(glycocholyl)glutathione[side 2] (substrate for isoform MRP4); Homo sapiens [Ballatori 2005]
- ATP + H2O + S-(hydroxynonenyl)glutathione[side 1] -> ADP + phosphate + S-(hydroxynonenyl)glutathione[side 2]; Mus musculus, Homo sapiens [Zamek-Gliszczynski 2006]
- ATP + H2O + S-(lead acetyl)glutathione[side 1] -> ADP + phosphate + S-(lead acetyl)glutathione[side 2]; Mus musculus [Huang 2014]
- ATP + H2O + S-(leukotriene C4)glutathione[side 1] -> ADP + phosphate + S-(leukotriene C4)glutathione[side 2]; Rattus norvegicus [Zamek-Gliszczynski 2006]
- ATP + H2O + S-(melphalan)glutathione[side 1] -> ADP + phosphate + S-(melphalan)glutathione[side 2]; Homo sapiens [Cole 2006]
- ATP + H2O + S-(melphalanyl)glutathione[side 1] -> ADP + phosphate + S-(melphalanyl)glutathione[side 2]; Homo sapiens [Deeley 2006]
- ATP + H2O + S-(methoxychloro)glutathione[side 1] -> ADP + phosphate + S-(methoxychloro)glutathione[side 2]; Homo sapiens [Cole 2006]
- ATP + H2O + S-(methylfluorescinyl)glutathione[side 1] -> ADP + phosphate + S-(methylfluorescinyl)glutathione[side 2]; Mus musculus, Homo sapiens [Zamek-Gliszczynski 2006]
- ATP + H2O + S-(methylmercury)glutathione[side 1] -> ADP + phosphate + S-(methylmercury)glutathione[side 2]; Mus musculus, Homo sapiens, Rattus norvegicus [Zamek-Gliszczynski 2006]
- ATP + H2O + S-(metolachlor)glutathione[side 1] -> ADP + phosphate + S-(metolachlor)glutathione[side 2]; Saccharomyces cerevisiae, Saccharomyces cerevisiae DTY165, Arabidopsis thaliana [Li 1996, Lu 1997]
- ATP + H2O + S-(metolachloro)glutathione[side 1] -> ADP + phosphate + S-(metolachloro)glutathione[side 2]; Homo sapiens [Deeley 2006, Cole 2006]
- ATP + H2O + S-(mitoxantronyl)glutathione[side 1] -> ADP + phosphate + S-(mitoxantronyl)glutathione[side 2]; Homo sapiens [Morrow 2006]
- ATP + H2O + S-(monochlorobimane)glutathione[side 1] -> ADP + phosphate + S-(monochlorobimane)glutathione[side 2]; Saccharomyces cerevisiae, Saccharomyces cerevisiae DTY165 [Li 1996]
- ATP + H2O + S-(N-ethylmaleimidyl)glutathione[side 1] -> ADP + phosphate + S-(N-ethylmaleimidyl)glutathione[side 2]; Mus musculus, Homo sapiens [Zamek-Gliszczynski 2006, Deeley 2006, Cole 2006]
- ATP + H2O + S-(prostaglandin A2)glutathione[side 1] -> ADP + phosphate + S-(prostaglandin A2)glutathione[side 2]; Homo sapiens [Cole 2014, Cole 2006]
- ATP + H2O + S-(prostaglandin E1)glutathione[side 1] -> ADP + phosphate + S-(prostaglandin E1)glutathione[side 2] (substrate for isoform MRP4); Homo sapiens [Ballatori 2005]
- ATP + H2O + S-(prostaglandin E2)glutathione[side 1] -> ADP + phosphate + S-(prostaglandin E2)glutathione[side 2] (substrate for isoform MRP4); Homo sapiens [Ballatori 2005]
- ATP + H2O + S-(sestamibi)glutathione[side 1] -> ADP + phosphate + S-(sestamibi)glutathione[side 2]; Homo sapiens [Cole 2006]
- ATP + H2O + S-(sulfobromophthaleinyl)glutathione[side 1] -> ADP + phosphate + S-(sulfobromophthaleinyl)glutathione[side 2]; Mus musculus, Homo sapiens, Rattus norvegicus [Zamek-Gliszczynski 2006]
- ATP + H2O + S-(sulforanyl)glutathione[side 1] -> ADP + phosphate + S-(sulforanyl)glutathione[side 2]; Homo sapiens [Cole 2006]
- ATP + H2O + S-(sulforaphanyl)glutathione[side 1] -> ADP + phosphate + S-(sulforaphanyl)glutathione[side 2]; Homo sapiens [Deeley 2006]
- ATP + H2O + S-(taurocholyl)glutathione[side 1] -> ADP + phosphate + S-(taurocholyl)glutathione[side 2] (substrate for isoform MRP4); Homo sapiens [Ballatori 2005]
- ATP + H2O + S-(tetrofosmin)glutathione[side 1] -> ADP + phosphate + S-(tetrofosmin)glutathione[side 2]; Homo sapiens [Cole 2006]
- ATP + H2O + S-(thiotepa)glutathione[side 1] -> ADP + phosphate + S-(thiotepa)glutathione[side 2]; Homo sapiens [Cole 2006]
- ATP + H2O + S-(thiotepyl)glutathione[side 1] -> ADP + phosphate + S-(thiotepyl)glutathione[side 2]; Homo sapiens [Deeley 2006]
- ATP + H2O + S-(vinblastinyl)glutathione[side 1] -> ADP + phosphate + S-(vinblastinyl)glutathione[side 2] (substrate for isoforms MRP1 and MRP2); Homo sapiens [Ballatori 2005]
- ATP + H2O + S-(vincristinyl)glutathione[side 1] -> ADP + phosphate + S-(vincristinyl)glutathione[side 2]; Homo sapiens, Rattus norvegicus [Renes 1999, Ballatori 2003, Deeley 2006]
- ATP + H2O + S-(vincristinyl)glutathione[side 1] -> ADP + phosphate + S-(vincristinyl)glutathione[side 2] (substrate for isoforms MRP1 and MRP2); Homo sapiens [Ballatori 2005]
- ATP + H2O + S-decylglutathione[side 1] -> ADP + phosphate + S-decylglutathione[side 2]; Homo sapiens, Mus musculus, Rattus norvegicus [Cool 2002, Zamek-Gliszczynski 2006]
- ATP + H2O + S-ethylglutathione[side 1] -> ADP + phosphate + S-ethylglutathione[side 2]; Leucoraja erinacea, Homo sapiens [Rebbeor 2000, Karwatsky 2003]
- ATP + H2O + S-glutathione[side 1] -> ADP + phosphate + S-glutathione[side 2]; Leucoraja erinacea [Rebbeor 2000]
- ATP + H2O + S-glutathionyl-conjugated 3'-(3-methoxymorpholino)doxorubicin[side 1] -> ADP + phosphate + S-glutathionyl-conjugated 3'-(3-methoxymorpholino)doxorubicin[side 2] (about 123% activity); Homo sapiens [Manciu 2003]
- ATP + H2O + S-glutathionyl-doxorubicin[side 1] -> ADP + phosphate + S-glutathionyl-doxorubicin[side 2] (about 125% activity); Homo sapiens [Manciu 2003]
- ATP + H2O + S-hexylglutathione[side 1] -> ADP + phosphate + S-hexylglutathione[side 2]; Homo sapiens [Karwatsky 2003]
- ATP + H2O + S-methylglutathione[side 1] -> ADP + phosphate + S-methylglutathione[side 2]; Homo sapiens, Mus musculus [Karwatsky 2003, Zamek-Gliszczynski 2006]
- ATP + H2O + S-metolachloroglutathione[side 1] -> ADP + phosphate + S-metolachloroglutathione[side 2]; Mus musculus, Homo sapiens [Zamek-Gliszczynski 2006]
- ATP + H2O + S-octylglutathione[side 1] -> ADP + phosphate + S-octylglutathione[side 2]; Homo sapiens [Karwatsky 2003]

References:
[Rebbeor 2000] Rebbeor, J.; Connolly, G.; Henson, J.; Boyer, J.; Ballatori, N. ATP-dependent GSH and glutathione S-conjugate transport in skate liver Role of an Mrp functional homologue (2000), Am. J. Physiol., 279, G417-G425 .
[Cordente 2015] Cordente, A.; Capone, D.; Curtin, C. Unravelling glutathione conjugate catabolism in Saccharomyces cerevisiae the role of glutathione/dipeptide transporters and vacuolar function in the release of volatile sulfur compounds 3-mercaptohexan-1-ol and 4-mercapto-4-methylpentan-2-one (2015), Appl. Microbiol. Biotechnol., 99, 9709-9722 .
[Sharma 2001] Sharma, R.; Singhal, S.; Cheng, J.; Yang, Y.; Sharma, A.; Zimniak, P.; Awasthi, S.; Awasthi, Y. RLIP76 is the major ATP-dependent transporter of glutathione-conjugates and doxorubicin in human erythrocytes (2001), Arch. Biochem. Biophys., 391, 171-179 .
[Hessel 2013] Hessel, S.; John, A.; Seidel, A.; Lampen, A. Multidrug resistance-associated proteins are involved in the transport of the glutathione conjugates of the ultimate carcinogen of benzo[a]pyrene in human Caco-2 cells (2013), Arch. Toxicol., 87, 269-280 .
[Zhang 2002] Zhang, Y.; Callaway, E. High cellular accumulation of sulphoraphane, a dietary anticarcinogen, is followed by rapid transporter-mediated export as a glutathione conjugate (2002), Biochem. J., 364, 301-307 .
[Karwatsky 2003] Karwatsky, J.; Daoud, R.; Cai, J.; Gros, P.; Georges, E. Binding of a photoaffinity analogue of glutathione to MRP1 (ABCC1) within two cytoplasmic regions (L0 and L1) as well as transmembrane domains 10-11 and 16-17 (2003), Biochemistry, 42, 3286-3294 .
[Peklak-Scott 2005] Peklak-Scott, C.; Townsend, A.; Morrow, C. Dynamics of glutathione conjugation and conjugate efflux in detoxification of the carcinogen, 4-nitroquinoline 1-oxide Contributions of glutathione, glutathione S-transferase, and MRP1 (2005), Biochemistry, 44, 4426-4433 .
[Schmitt 2017] Schmitt, S.M.; Stefan, K.; Wiese, M. Pyrrolopyrimidine derivatives and purine analogs as novel activators of multidrug resistance-associated protein 1 (MRP1, ABCC1) (2017), Biochim. Biophys. Acta, 1859, 69-79 .
[Homolya 2003] Homolya, L.; Varadi, A.; Sarkadi, B. Multidrug resistance-associated proteins Export pumps for conjugates with glutathione, glucuronate or sulfate (2003), Biofactors, 17, 103-114 .
[Keppler 1997] Keppler, D.; Leier, I.; Jedlitschky, G. Transport of glutathione conjugates and glucuronides by the multidrug resistance proteins MRP1 and MRP2 (1997), Biol. Chem., 378, 787-791 .
[Renes 1999] Renes, J.; De Vries, E.; Nienhuis, E.; Jansen, P.; Mueller, M. ATP- and glutathione-dependent transport of chemotherapeutic drugs by the multidrug resistance protein MRP1 (1999), Br. J. Pharmacol., 126, 681-688 .
[Awasthi 1999] Awasthi, Y.; Singhal, S.; Zimniak, P.; Piper, J.; Pikula, S.; Bandorowicz-Pikula, J.; Lin, J.; Srivastava, S.; Singh, S.; Awasthi, S. Glutathione-linked pathways in drug resistance Characterization and functional reconstitution of human erythrocyte glutathione-conjugate transporter (1999), Clin. Chem. Enzymol. Commun., 8, 431-448 .
[Ballatori 2003] Ballatori, N.; Hammond, C.; Cunningham, J. MRP2-mediated reduced glutathione transport in protection against oxidant stress (2003), Comment. Toxicol., 9, 215-228 .
[Vaidya 2011] Vaidya, S.; Walsh, S.; Gerk, P. Application of human placental villous tissue explants to study ABC transporter mediated efflux of 2,4-dinitrophenyl-S-glutathione (2011), Curr. Pharm. Biotechnol., 12, 814-823 .
[Cool 2002] Cool, R.; Veenstra, M.; Van Klompenburg, W.; Heyne, R.; Mueller, M.; De Vries, E.; Van Veen, H.; Konings, W. S-decyl-glutathione nonspecifically stimulates the ATPase activity of the nucleotide-binding domains of the human multidrug resistance-associated protein, MRP1 (ABCC1) (2002), Eur. J. Biochem., 269, 3470-3478 .
[Zamek-Gliszczynski 2006] Zamek-Gliszczynski, M.; Hoffmaster, K.; Nezasa, K.; Tallman, M.; Brouwer, K. Integration of hepatic drug transporters and phase II metabolizing enzymes Mechanisms of hepatic excretion of sulfate, glucuronide, and glutathione metabolites (2006), Eur. J. Pharm. Sci., 27, 447-486 .
[Deeley 2006] Deeley, R.; Cole, S. Substrate recognition and transport by multidrug resistance protein 1 (ABCC1) (2006), FEBS Lett., 580, 1103-1111 .
[Fallatah 2017] Fallatah, O.; Georges, E. Apigenin-induced ABCC1-mediated efflux of glutathione from mature erythrocytes inhibits the proliferation of Plasmodium falciparum (2017), Int. J. Antimicrob. Agents, 50, 673-677 .
[Van Luyn 1998] Van Luyn, M.; Muller, M.; Renes, J.; Meijer, C.; Scheper, R.; Nienhuis, E.; Mulder, N.; Jansen, P.; De Vries, E. Transport of glutathione conjugates into secretory vesicles is mediated by the multidrug-resistance protein 1 (1998), Int. J. Cancer, 76, 55-62 .
[Li 1996] Li, Z.; Szczypka, M.; Lu, Y.; Thiele, D.; Rea, P. The yeast cadmium factor protein (YCF1) is a vacuolar glutathione S-conjugate pump (1996), J. Biol. Chem., 271, 6509-6517 .
[Manciu 2003] Manciu, L.; Chang, X.; Buyse, F.; Hou, Y.; Gustot, A.; Riordani, J.; Ruysschaert, J. Intermediate structural states involved in MRP1-mediated drug transport. Role of glutathione (2003), J. Biol. Chem., 278, 3347-3356 .
[Leslie 2004] Leslie, E.; Haimeur, A.; Waalkes, M. Arsenic transport by the human multidrug resistance protein 1 (MRP1/ABCC1) Evidence that a tri-glutathione conjugate is required (2004), J. Biol. Chem., 279, 32700-32708 .
[Raj 2009] Raj, D.; Mu, J.; Jiang, H.; Kabat, J.; Singh, S.; Sullivan, M.; Fay, M.; McCutchan, T.; Su, X. Disruption of a Plasmodium falciparum multidrug resistance-associated protein (PfMRP) alters its fitness and transport of antimalarial drugs and glutathione (2009), J. Biol. Chem., 284, 7687-7696 .
[Cole 2014] Cole, S. Multidrug resistance protein 1 (MRP1, ABCC1), a multitasking ATP-binding cassette (ABC,) transporter (2014), J. Biol. Chem., 289, 30880-30888 .
[Yokooji 2005] Yokooji, T.; Murakami, T.; Ogawa, K.; Yumoto, R.; Nagai, J.; Takano, M. Modulation of intestinal transport of 2,4-dinitrophenyl-S-glutathione, a multidrug resistance-associated protein 2 substrate, by bilirubin treatment in rats (2005), J. Pharm. Pharmacol., 57, 579-585 .
[Ballatori 2009] Ballatori, N.; Krance, S.; Marchan, R.; Hammond, C. Plasma membrane glutathione transporters and their roles in cell physiology and pathophysiology (2009), Mol. Aspects Med., 30, 13-28 .
[Vaidya 2009] Vaidya, S.; Walsh, S.; Gerk, P. Formation and efflux of ATP-binding cassette transporter substrate 2,4-dinitrophenyl-S-glutathione from cultured human term placental villous tissue fragments (2009), Mol. Pharm., 6, 1689-1702 .
[Morrow 2006] Morrow, C.; Peklak-Scott, C.; Bishwokarma, B.; Kute, T.; Smitherman, P.; Townsend, A. Multidrug resistance protein 1 (MRP1, ABCC1) mediates resistance to mitoxantrone via glutathione-dependent drug efflux (2006), Mol. Pharmacol., 69, 1499-1505 .
[Hong 2015] Hong, Y.; Lai, Y.; Chan, G.; Sun, H. Glutathione and multidrug resistance protein transporter mediate a self-propelled disposal of bismuth in human cells (2015), Proc. Natl. Acad. Sci. USA, 112, 3211-3216 .
[Lu 1997] Lu, Y.; Li, Z.; Rea, P. AtMRP1 gene of Arabidopsis encodes a glutathione S-conjugate pump Isolation and functional definition of a plant ATP-binding cassette transporter gene (1997), Proc. Natl. Acad. Sci. USA, 94, 8243-8248 .
[Ballatori 2005] Ballatori, N.; Hammond, C.; Cunningham, J.; Krance, S.; Marchan, R. Molecular mechanisms of reduced glutathione transport Role of the MRP/CFTR/ABCC and OATP/SLC21A families of membrane proteins (2005), Toxicol. Appl. Pharmacol., 204, 238-255 .
[Huang 2014] Huang, S.; Ye, J.; Yu, J.; Chen, L.; Zhou, L.; Wang, H.; Li, Z.; Wang, C. The accumulation and efflux of lead partly depend on ATP-dependent efflux pump-multidrug resistance protein 1 and glutathione in testis Sertoli cells (2014), Toxicol. Lett., 226, 277-284 .
[Cole 2006] Cole, S.; Deeley, R. Transport of glutathione and glutathione conjugates by MRP1 (2006), Trends Pharmacol. Sci., 27, 438-446 .